# Transferred to 3.1.31.1
EC 3.1.4.7
Class: Hydrolases > Acting on ester bonds > Phosphoric-diester hydrolases

Comment
Transferred entry: micrococcal nuclease. Now EC 3.1.31.1, micrococcal nuclease

History
EC 3.1.4.7 created 1961, deleted 1978
